A drug

Properties
* Formula: C46H52O16. 2Na
* Exact mass: 906.3051
* Mol weight: 906.87

Efficacy
* Anti-inflammatory, pan-Selectin antagonist

Targets
* SEL

Pathways of the targets
* Cell adhesion molecules (hsa04514)

This drug is Bimosiamose disodium (USAN).
KEGG drug D03114

Classification
* Target-based classification of drugs > Cell surface molecules and ligands > Cell adhesion molecules: other families > Selectins > SEL

Comment
* Treatment of asthma, organ reperfusion injury in transplant or coronary revascularization, treatment of psoriasis
* pan-selectin

Cross-references
* CAS: 187269-60-9
* PubChem: 17397269
* LigandBox: D03114
